Curated chemical-gene interactions, Comparative Toxicogenomics Database (part 14 of 37)
Organism: Rattus norvegicus

- cyanidin-3-O-beta-glucopyranoside inhibits the reaction [the compound results in decreased expression of CYP7B1 mRNA] (PMID 37105472)
- protocatechuic acid inhibits the reaction [the compound results in decreased expression of CYP7B1 mRNA] (PMID 37105472)
- [the compound co-treated with tributyltin] results in decreased expression of CYSLTR2 mRNA (PMID 31129395)
- [the compound co-treated with bisphenol F co-treated with bisphenol S] results in decreased expression of CYTB mRNA (PMID 36041667)
- [the compound co-treated with Estradiol] results in decreased expression of DAAM2 mRNA (PMID 26496021)
- [the compound co-treated with Testosterone] results in increased expression of DAAM2 mRNA (PMID 26496021)
- [the compound co-treated with Testosterone] results in increased expression of DACH2 mRNA (PMID 26496021)
- [the compound co-treated with Estradiol] results in increased expression of DAGLA mRNA (PMID 26496021)
- [the compound co-treated with bisphenol F co-treated with bisphenol S] results in increased expression of DALRD3 mRNA (PMID 36041667)
- [the compound co-treated with bisphenol F co-treated with bisphenol S] results in decreased expression of DAPK3 mRNA (PMID 36041667)
- [the compound co-treated with Testosterone] results in increased expression of DAPL1 mRNA (PMID 26496021)
- [the compound co-treated with Genistein] results in increased methylation of DARS1 gene (PMID 28505145)
- [the compound co-treated with bisphenol F co-treated with bisphenol S] results in decreased expression of DAXX mRNA (PMID 36041667)
- [the compound co-treated with tributyltin] results in decreased expression of DBIL5 mRNA (PMID 31129395)
- [the compound co-treated with bisphenol F co-treated with bisphenol S] results in increased expression of DBNDD2 mRNA (PMID 36041667)
- [the compound co-treated with bisphenol F co-treated with bisphenol S] results in increased expression of DBP mRNA (PMID 36041667)
- [the compound co-treated with bisphenol F co-treated with bisphenol S] results in increased expression of DCAF12 mRNA (PMID 36041667)
- [the compound co-treated with Estradiol] results in decreased expression of DCAF8 mRNA (PMID 26496021)
- [the compound co-treated with Estradiol] results in decreased expression of DCBLD1 mRNA (PMID 26496021)
- [the compound co-treated with enzacamene co-treated with octylmethoxycinnamate co-treated with butylparaben co-treated with Androgen Antagonists co-treated with Acetaminophen] results in decreased expression of DCC mRNA (PMID 25607892)
- [the compound co-treated with bisphenol F co-treated with bisphenol S] results in increased expression of DCLK2 mRNA (PMID 36041667)
- [the compound co-treated with Estradiol] results in increased expression of DCLRE1B mRNA (PMID 26496021)
- [the compound co-treated with bisphenol F co-treated with bisphenol S] results in decreased expression of DCPS mRNA (PMID 36041667)
- [the compound co-treated with Genistein] results in decreased methylation of DCTN4 gene (PMID 28505145)
- [the compound co-treated with bisphenol F co-treated with bisphenol S] results in increased expression of DCTN6 mRNA (PMID 36041667)
- [the compound co-treated with bisphenol F co-treated with bisphenol S] results in decreased expression of DCUN1D1 mRNA (PMID 36041667)
- [the compound co-treated with Testosterone] results in increased expression of DCUN1D2 mRNA (PMID 26496021)
- Curcumin inhibits the reaction [the compound results in decreased expression of DCX mRNA] (PMID 25963729)
- [the compound co-treated with bisphenol F co-treated with bisphenol S] results in decreased expression of DDA1 mRNA (PMID 36041667)
- [the compound co-treated with bisphenol F co-treated with bisphenol S] results in increased expression of DDAH1 mRNA (PMID 36041667)
- [the compound co-treated with bisphenol F co-treated with bisphenol S] results in decreased expression of DDB1 mRNA (PMID 36041667)
- [the compound co-treated with Testosterone] results in increased expression of DDIAS mRNA (PMID 26496021)
- [the compound co-treated with bisphenol F co-treated with bisphenol S] results in increased expression of DDIT3 mRNA (PMID 36041667)
- [the compound co-treated with bisphenol F co-treated with bisphenol S] results in decreased expression of DDIT4 mRNA (PMID 36041667)
- [the compound co-treated with bisphenol F co-treated with bisphenol S] results in decreased expression of DDR2 mRNA (PMID 36041667)
- [Fructose co-treated with the compound] results in increased expression of DDT protein (PMID 26930160)
- [the compound co-treated with bisphenol F co-treated with bisphenol S] results in increased expression of DDX39A mRNA (PMID 36041667)
- [the compound co-treated with bisphenol F co-treated with bisphenol S] results in increased expression of DDX3X mRNA (PMID 36041667)
- [the compound co-treated with Estradiol] results in decreased expression of DDX47 mRNA (PMID 26496021)
- [the compound co-treated with Estradiol] results in increased expression of DDX60 mRNA (PMID 26496021)
- [the compound co-treated with Testosterone] results in increased expression of DDX60 mRNA (PMID 26496021)
- [the compound co-treated with Estradiol] results in decreased expression of DECR1 mRNA (PMID 26496021)
- [the compound co-treated with bisphenol F co-treated with bisphenol S] results in increased expression of DEF8 mRNA (PMID 36041667)
- [the compound co-treated with Estradiol] results in decreased expression of DEFB1 mRNA (PMID 26496021)
- [the compound co-treated with Testosterone] results in increased expression of DEFB2 mRNA (PMID 26496021)
- [the compound co-treated with Estradiol] results in decreased expression of DEGS1 mRNA (PMID 26496021)
- [the compound co-treated with Estradiol] results in decreased expression of DENND2B mRNA (PMID 26496021)
- [the compound co-treated with bisphenol F co-treated with bisphenol S] results in decreased expression of DENND3 mRNA (PMID 36041667)
- [the compound co-treated with bisphenol F co-treated with bisphenol S] results in increased expression of DENND6B mRNA (PMID 36041667)
- [the compound co-treated with Estradiol] results in decreased expression of DERL3 mRNA (PMID 26496021)
- [the compound co-treated with bisphenol F co-treated with bisphenol S] results in decreased expression of DERPC mRNA (PMID 36041667)
- [the compound co-treated with bisphenol F co-treated with bisphenol S] results in increased expression of DGAT2 mRNA (PMID 36041667)
- [the compound co-treated with bisphenol F co-treated with bisphenol S] results in increased expression of DGCR6 mRNA (PMID 36041667)
- [the compound co-treated with Estradiol] results in decreased expression of DGCR8 mRNA (PMID 26496021)
- [the compound co-treated with bisphenol F co-treated with bisphenol S] results in increased expression of DGKB mRNA (PMID 36041667)
- [the compound co-treated with bisphenol F co-treated with bisphenol S] results in decreased expression of DHH mRNA (PMID 36041667)
- [the compound co-treated with bisphenol F co-treated with bisphenol S] results in increased expression of DHPS mRNA (PMID 36041667)
- [the compound co-treated with Estradiol] results in decreased expression of DHRS1 mRNA (PMID 26496021)
- [the compound co-treated with Diethylhexyl Phthalate co-treated with Dibutyl Phthalate] affects the methylation of DHRS3 promoter (PMID 23359474)
- [the compound co-treated with bisphenol F co-treated with bisphenol S] results in decreased expression of DHRSX mRNA (PMID 36041667)
- [the compound co-treated with tributyltin] results in decreased expression of DHX35 mRNA (PMID 31129395)
- [the compound co-treated with Genistein] results in increased methylation of DHX38 gene (PMID 28505145)
- [the compound co-treated with tributyltin] results in increased expression of DHX40 mRNA (PMID 31129395)
- [the compound co-treated with bisphenol F co-treated with bisphenol S] results in increased expression of DIABLO mRNA (PMID 36041667)
- [the compound co-treated with Estradiol] results in increased expression of DIAPH2 mRNA (PMID 26496021)
- Estradiol promotes the reaction [the compound results in decreased expression of DIO2 mRNA] (PMID 30099086)
- [the compound co-treated with Testosterone] results in decreased expression of DIS3L mRNA (PMID 26496021)
- [the compound co-treated with Testosterone] results in increased expression of DISP2 mRNA (PMID 26496021)
- [the compound co-treated with bisphenol F co-treated with bisphenol S] results in decreased expression of DKC1 mRNA (PMID 36041667)
- Curcumin inhibits the reaction [the compound results in increased expression of DKK1 mRNA] (PMID 25963729)
- Curcumin inhibits the reaction [the compound results in increased expression of DKK1 protein] (PMID 25963729)
- cyanidin inhibits the reaction [the compound results in increased expression of DKK1 mRNA] (PMID 37843801)
- [DKK1 protein co-treated with the compound] results in decreased expression of LEF1 mRNA (PMID 25381574)
- [the compound co-treated with Diethylhexyl Phthalate co-treated with Dibutyl Phthalate] affects the methylation of DKK2 promoter (PMID 23359474)
- cyanidin-3-O-beta-glucopyranoside inhibits the reaction [the compound results in increased expression of DKK2 mRNA] (PMID 37105472)
- protocatechuic acid inhibits the reaction [the compound results in increased expression of DKK2 mRNA] (PMID 37105472)
- [Fructose co-treated with the compound] results in decreased expression of DLD protein (PMID 26930160)
- [the compound co-treated with enzacamene co-treated with octylmethoxycinnamate co-treated with butylparaben] results in decreased expression of DLG1 mRNA (PMID 25607892)
- [the compound co-treated with Estradiol] results in decreased expression of DLG2 mRNA (PMID 26496021)
- [the compound co-treated with bisphenol F co-treated with bisphenol S] results in decreased expression of DLG4 mRNA (PMID 36041667)
- [the compound co-treated with enzacamene co-treated with octylmethoxycinnamate co-treated with butylparaben co-treated with Androgen Antagonists co-treated with Acetaminophen] results in decreased expression of DLG4 mRNA (PMID 25607892)
- [the compound co-treated with enzacamene co-treated with octylmethoxycinnamate co-treated with butylparaben] results in decreased expression of DLG4 mRNA (PMID 25607892)
- [the compound co-treated with enzacamene co-treated with octylmethoxycinnamate co-treated with butylparaben] results in increased expression of DLG4 mRNA (PMID 25607892)
- [the compound co-treated with bisphenol F co-treated with bisphenol S] results in decreased expression of DLGAP3 mRNA (PMID 36041667)
- [the compound co-treated with enzacamene co-treated with octylmethoxycinnamate co-treated with butylparaben co-treated with Androgen Antagonists co-treated with Acetaminophen] results in increased expression of DLGAP3 mRNA (PMID 25607892)
- [the compound co-treated with enzacamene co-treated with octylmethoxycinnamate co-treated with butylparaben] results in decreased expression of DLGAP3 mRNA (PMID 25607892)
- [the compound co-treated with bisphenol F co-treated with bisphenol S] results in decreased expression of DLX3 mRNA (PMID 36041667)
- [the compound co-treated with bisphenol F co-treated with bisphenol S] results in decreased expression of DLX4 mRNA (PMID 36041667)
- [the compound co-treated with bisphenol F co-treated with bisphenol S] results in decreased expression of DMAC1 mRNA (PMID 36041667)
- [the compound co-treated with tributyltin] results in decreased expression of DMAP1 mRNA (PMID 31129395)
- [the compound co-treated with Diethylhexyl Phthalate co-treated with Dibutyl Phthalate] affects the methylation of DMPK promoter (PMID 23359474)
- [the compound co-treated with Estradiol] results in increased expression of DMRT2 mRNA (PMID 26496021)
- [the compound co-treated with Estradiol] results in increased expression of DMXL1 mRNA (PMID 26496021)
- [the compound co-treated with Testosterone] results in decreased expression of DMXL2 mRNA (PMID 26496021)
- [the compound co-treated with bisphenol F co-treated with bisphenol S] results in increased expression of DNAAF9 mRNA (PMID 36041667)
- [the compound co-treated with tributyltin] results in decreased expression of DNAI4 mRNA (PMID 31129395)
- [the compound co-treated with Estradiol] results in decreased expression of DNAJB12 mRNA (PMID 26496021)
- [the compound co-treated with bisphenol F co-treated with bisphenol S] results in decreased expression of DNAJB13 mRNA (PMID 36041667)
- [the compound co-treated with bisphenol F co-treated with bisphenol S] results in decreased expression of DNAJB5 mRNA (PMID 36041667)
- [the compound co-treated with bisphenol F co-treated with bisphenol S] results in decreased expression of DNAJB6 mRNA (PMID 36041667)
- [the compound co-treated with bisphenol F co-treated with bisphenol S] results in decreased expression of DNAJC17 mRNA (PMID 36041667)
- [the compound co-treated with Testosterone] results in decreased expression of DNAJC17L1 mRNA (PMID 26496021)
- [the compound co-treated with bisphenol F co-treated with bisphenol S] results in increased expression of DNAJC19 mRNA (PMID 36041667)
- [the compound co-treated with bisphenol F co-treated with bisphenol S] results in decreased expression of DNAJC6 mRNA (PMID 36041667)
- [the compound co-treated with Estradiol] results in decreased expression of DNAJC6 mRNA (PMID 26496021)
- [the compound co-treated with Testosterone] results in increased expression of DNAJC6 mRNA (PMID 26496021)
- [the compound co-treated with bisphenol F co-treated with bisphenol S] results in decreased expression of DNAJC7 mRNA (PMID 36041667)
- [the compound co-treated with bisphenol F co-treated with bisphenol S] results in decreased expression of DNM1 mRNA (PMID 36041667)
- Acetylcysteine inhibits the reaction [the compound results in increased phosphorylation of DNM1L protein] (PMID 30641872)
- [the compound co-treated with bisphenol F co-treated with bisphenol S] results in decreased expression of DNMT1 mRNA (PMID 36041667)
- [the compound co-treated with bisphenol F co-treated with bisphenol S] results in decreased expression of DNMT3A mRNA (PMID 36041667)
- [the compound co-treated with Diethylhexyl Phthalate co-treated with Dibutyl Phthalate] affects the methylation of DNMT3A promoter (PMID 23359474)
- [the compound co-treated with enzacamene co-treated with octylmethoxycinnamate co-treated with butylparaben co-treated with Androgen Antagonists co-treated with Acetaminophen] results in decreased expression of DNMT3A mRNA (PMID 25607892)
- [Testosterone co-treated with Estradiol] affects the reaction [the compound results in increased expression of DNMT3A mRNA] (PMID 22109888)
- [Testosterone co-treated with Estradiol] affects the reaction [the compound results in increased expression of DNMT3B mRNA] (PMID 22109888)
- [the compound co-treated with bisphenol F co-treated with bisphenol S] results in increased expression of DNPEP mRNA (PMID 36041667)
- [the compound co-treated with Diethylhexyl Phthalate co-treated with Dibutyl Phthalate] affects the methylation of DOCK6 promoter (PMID 23359474)
- [the compound co-treated with bisphenol F co-treated with bisphenol S] results in decreased expression of DOCK8 mRNA (PMID 36041667)
- [the compound co-treated with bisphenol F co-treated with bisphenol S] results in decreased expression of DOHH mRNA (PMID 36041667)
- [the compound co-treated with Testosterone] results in increased expression of DPEP1 mRNA (PMID 26496021)
- [the compound co-treated with tributyltin] results in decreased expression of DPEP2 mRNA (PMID 31129395)
- Resveratrol inhibits the reaction [the compound results in increased expression of DPP4 protein] (PMID 37570835)
- [the compound co-treated with enzacamene co-treated with octylmethoxycinnamate co-treated with butylparaben] results in increased expression of DPP6 mRNA (PMID 25607892)
- [the compound co-treated with Testosterone] results in decreased expression of DPPA1-PS1 mRNA (PMID 26496021)
- [the compound co-treated with bisphenol F co-treated with bisphenol S] results in decreased expression of DPY19L3 mRNA (PMID 36041667)
- [the compound co-treated with Estradiol] results in increased expression of DPYD mRNA (PMID 26496021)
- [the compound co-treated with Diethylhexyl Phthalate co-treated with Dibutyl Phthalate] affects the methylation of DPYSL2 promoter (PMID 23359474)
- [the compound co-treated with bisphenol F co-treated with bisphenol S] results in decreased expression of DRP2 mRNA (PMID 36041667)
- [the compound co-treated with Estradiol] results in decreased expression of DSC1 mRNA (PMID 26496021)
- [the compound co-treated with bisphenol F co-treated with bisphenol S] results in decreased expression of DSCAML1 mRNA (PMID 36041667)
- [the compound co-treated with bisphenol F co-treated with bisphenol S] results in decreased expression of DSG3 mRNA (PMID 36041667)
- [the compound co-treated with Genistein] results in decreased methylation of DSN1 gene (PMID 28505145)
- [the compound co-treated with tributyltin] results in decreased expression of DSPP mRNA (PMID 31129395)
- [the compound co-treated with Estradiol] results in decreased expression of DTNB mRNA (PMID 26496021)
- [the compound co-treated with Estradiol] results in decreased expression of DTX2-PS1 mRNA (PMID 26496021)
- [the compound co-treated with bisphenol F co-treated with bisphenol S] results in increased expression of DTX3 mRNA (PMID 36041667)
- [the compound co-treated with Estradiol] results in increased expression of DTX3L mRNA (PMID 26496021)
- [the compound co-treated with Genistein] results in increased methylation of DUOX1 gene (PMID 28505145)
- [the compound co-treated with Genistein] results in increased methylation of DUOX2 gene (PMID 28505145)
- [the compound co-treated with Genistein] results in increased methylation of DUOXA1 gene (PMID 28505145)
- [the compound co-treated with bisphenol F co-treated with bisphenol S] results in increased expression of DUS2 mRNA (PMID 36041667)
- [the compound co-treated with tributyltin] results in increased expression of DUSP10 mRNA (PMID 31129395)
- [the compound co-treated with tributyltin] results in decreased expression of DUSP13B mRNA (PMID 31129395)
- [the compound co-treated with Diethylhexyl Phthalate co-treated with Dibutyl Phthalate] affects the methylation of DUSP15 promoter (PMID 23359474)
- [the compound co-treated with Estradiol] results in increased expression of DUSP5 mRNA (PMID 26496021)
- [the compound co-treated with bisphenol F co-treated with bisphenol S] results in decreased expression of DUSP7 mRNA (PMID 36041667)
- Curcumin inhibits the reaction [the compound results in decreased expression of DVL1 mRNA] (PMID 25963729)
- Curcumin inhibits the reaction [the compound results in decreased expression of DVL1 protein] (PMID 25963729)
- [the compound co-treated with bisphenol F co-treated with bisphenol S] results in increased expression of DYNC1H1 mRNA (PMID 36041667)
- [the compound co-treated with bisphenol F co-treated with bisphenol S] results in decreased expression of DYNC2I2 mRNA (PMID 36041667)
- [the compound co-treated with Estradiol] results in increased expression of DYNC2LI1 mRNA (PMID 26496021)
- [the compound co-treated with bisphenol F co-treated with bisphenol S] results in increased expression of DYNLL1 mRNA (PMID 36041667)
- [the compound co-treated with Estradiol] results in decreased expression of DYNLL2 mRNA (PMID 26496021)
- [the compound co-treated with bisphenol F co-treated with bisphenol S] results in increased expression of DYNLRB1 mRNA (PMID 36041667)
- [the compound co-treated with bisphenol F co-treated with bisphenol S] results in decreased expression of DYRK1B mRNA (PMID 36041667)
- [the compound co-treated with tributyltin] results in decreased expression of DYRK1B mRNA (PMID 31129395)
- [the compound co-treated with bisphenol F co-treated with bisphenol S] results in decreased expression of E2F6 mRNA (PMID 36041667)
- [the compound co-treated with bisphenol F co-treated with bisphenol S] results in decreased expression of EBP mRNA (PMID 36041667)
- [the compound co-treated with tributyltin] results in increased expression of ECHDC1 mRNA (PMID 31129395)
- [the compound co-treated with Diethylhexyl Phthalate co-treated with Dibutyl Phthalate] affects the methylation of ECHDC2 promoter (PMID 23359474)
- [Fructose co-treated with the compound] results in increased expression of ECHS1 protein (PMID 26930160)
- [the compound co-treated with bisphenol F co-treated with bisphenol S] results in decreased expression of ECI3 mRNA (PMID 36041667)
- [the compound co-treated with Testosterone] results in increased expression of ECI3 mRNA (PMID 26496021)
- [the compound co-treated with bisphenol F co-treated with bisphenol S] results in decreased expression of ECSCR mRNA (PMID 36041667)
- [the compound co-treated with Testosterone] results in increased expression of EDAR mRNA (PMID 26496021)
- [the compound co-treated with Estradiol] results in decreased expression of EDARADD mRNA (PMID 26496021)
- [the compound co-treated with bisphenol F co-treated with bisphenol S] results in decreased expression of EDEM2 mRNA (PMID 36041667)
- [the compound co-treated with bisphenol F co-treated with bisphenol S] results in increased expression of EEF1A1 mRNA (PMID 36041667)
- [Fructose co-treated with the compound] results in decreased expression of EEF1A2 protein (PMID 26930160)
- [the compound co-treated with bisphenol F co-treated with bisphenol S] results in decreased expression of EEF1B2 mRNA (PMID 36041667)
- [the compound co-treated with Estradiol] results in decreased expression of EEF1D mRNA (PMID 26496021)
- [the compound co-treated with bisphenol F co-treated with bisphenol S] results in increased expression of EEF2 mRNA (PMID 36041667)
- [the compound co-treated with Diethylhexyl Phthalate co-treated with Dibutyl Phthalate] affects the methylation of EEF2 promoter (PMID 23359474)
- [the compound co-treated with Estradiol] results in decreased expression of EEF2 mRNA (PMID 26496021)
- [the compound co-treated with Genistein] results in increased methylation of EEPD1 gene (PMID 28505145)
- [the compound co-treated with bisphenol F co-treated with bisphenol S] results in increased expression of EFCAB14 mRNA (PMID 36041667)
- [the compound co-treated with Genistein] results in increased methylation of EFHC2 gene (PMID 28505145)
- cyanidin-3-O-beta-glucopyranoside inhibits the reaction [the compound results in increased expression of EFNA2 mRNA] (PMID 37105472)
- protocatechuic acid inhibits the reaction [the compound results in increased expression of EFNA2 mRNA] (PMID 37105472)
- [the compound co-treated with bisphenol F co-treated with bisphenol S] results in decreased expression of EFNB1 mRNA (PMID 36041667)
- [the compound co-treated with bisphenol F co-treated with bisphenol S] results in decreased expression of EFS mRNA (PMID 36041667)
- [the compound co-treated with enzacamene co-treated with octylmethoxycinnamate co-treated with butylparaben co-treated with Androgen Antagonists co-treated with Acetaminophen] results in decreased expression of EGF mRNA (PMID 25607892)
- [the compound co-treated with Estradiol] results in increased expression of EGFL6 mRNA (PMID 26496021)
- [the compound co-treated with Diethylhexyl Phthalate co-treated with Dibutyl Phthalate] affects the methylation of EGFLAM promoter (PMID 23359474)
- [the compound co-treated with bisphenol F co-treated with bisphenol S] results in increased expression of EGLN2 mRNA (PMID 36041667)
- [the compound co-treated with tributyltin] results in decreased expression of EGR4 mRNA (PMID 31129395)
- [the compound co-treated with bisphenol F co-treated with bisphenol S] results in increased expression of EHBP1L1 mRNA (PMID 36041667)
- [the compound co-treated with bisphenol F co-treated with bisphenol S] results in increased expression of EHD3 mRNA (PMID 36041667)
- [the compound co-treated with bisphenol F co-treated with bisphenol S] results in decreased expression of EHHADH mRNA (PMID 36041667)
- [the compound co-treated with Estradiol] results in decreased expression of EHHADH mRNA (PMID 26496021)
- [the compound co-treated with bisphenol F co-treated with bisphenol S] results in decreased expression of EHMT2 mRNA (PMID 36041667)
- [the compound co-treated with Estradiol] results in decreased expression of EIF1B mRNA (PMID 26496021)
- 18alpha-glycyrrhetinic acid inhibits the reaction [the compound results in increased expression of EIF2AK3 mRNA] (PMID 35699857)
- [the compound co-treated with bisphenol F co-treated with bisphenol S] results in decreased expression of EIF2B2 mRNA (PMID 36041667)
- [the compound co-treated with bisphenol F co-treated with bisphenol S] results in decreased expression of EIF2S1 mRNA (PMID 36041667)
- [the compound co-treated with bisphenol F co-treated with bisphenol S] results in decreased expression of EIF2S2 mRNA (PMID 36041667)
- [the compound co-treated with bisphenol F co-treated with bisphenol S] results in increased expression of EIF3E mRNA (PMID 36041667)
- [the compound co-treated with bisphenol F co-treated with bisphenol S] results in decreased expression of EIF3H mRNA (PMID 36041667)
- [the compound co-treated with bisphenol F co-treated with bisphenol S] results in decreased expression of EIF3J mRNA (PMID 36041667)
- [the compound co-treated with Estradiol] results in decreased expression of EIF3K mRNA (PMID 26496021)
- [the compound co-treated with Estradiol] results in decreased expression of EIF3L mRNA (PMID 26496021)
- [the compound co-treated with bisphenol F co-treated with bisphenol S] results in decreased expression of EIF4A1 mRNA (PMID 36041667)
- [the compound co-treated with bisphenol F co-treated with bisphenol S] results in decreased expression of EIF4A2 mRNA (PMID 36041667)
- [the compound co-treated with bisphenol F co-treated with bisphenol S] results in increased expression of EIF4A3 mRNA (PMID 36041667)
- [the compound co-treated with bisphenol F co-treated with bisphenol S] results in increased expression of EIF4ENIF1 mRNA (PMID 36041667)
- [the compound co-treated with Diethylhexyl Phthalate co-treated with Dibutyl Phthalate] affects the methylation of EIF4G1 promoter (PMID 23359474)
- [the compound co-treated with Estradiol] results in decreased expression of ELAPOR2 mRNA (PMID 26496021)
- [the compound co-treated with bisphenol F co-treated with bisphenol S] results in increased expression of ELAVL1 mRNA (PMID 36041667)
- [the compound co-treated with Estradiol] results in decreased expression of ELF5 mRNA (PMID 26496021)
- [the compound co-treated with Testosterone] results in decreased expression of ELFN1 mRNA (PMID 26496021)
- [the compound co-treated with bisphenol F co-treated with bisphenol S] results in decreased expression of ELK4 mRNA (PMID 36041667)
- [the compound co-treated with Estradiol] results in decreased expression of ELMO2 mRNA (PMID 26496021)
- [the compound co-treated with bisphenol F co-treated with bisphenol S] results in decreased expression of ELMOD2 mRNA (PMID 36041667)
- [the compound co-treated with bisphenol F co-treated with bisphenol S] results in increased expression of ELOB mRNA (PMID 36041667)
- [the compound co-treated with Diethylhexyl Phthalate co-treated with Dibutyl Phthalate] affects the methylation of ELOC promoter (PMID 23359474)
- indole-3-carbinol promotes the reaction [the compound results in increased expression of ELOVL1 mRNA] (PMID 27178563)
- [the compound co-treated with Estradiol] results in decreased expression of ELOVL5 mRNA (PMID 26496021)
- [the compound co-treated with bisphenol F co-treated with bisphenol S] results in increased expression of ELP2 mRNA (PMID 36041667)
- [the compound co-treated with Estradiol] results in decreased expression of EMB mRNA (PMID 26496021)
- [the compound co-treated with bisphenol F co-treated with bisphenol S] results in decreased expression of EMG1 mRNA (PMID 36041667)
- [the compound co-treated with Genistein] results in increased methylation of EMG1 gene (PMID 28505145)
- [the compound co-treated with bisphenol F co-treated with bisphenol S] results in decreased expression of EML2 mRNA (PMID 36041667)
- [the compound co-treated with bisphenol F co-treated with bisphenol S] results in increased expression of EMSY mRNA (PMID 36041667)
- [the compound co-treated with bisphenol F co-treated with bisphenol S] results in increased expression of ENC1 mRNA (PMID 36041667)
- [the compound co-treated with Estradiol] results in decreased expression of ENDOU mRNA (PMID 26496021)
- [the compound co-treated with bisphenol F co-treated with bisphenol S] results in increased expression of ENO1 mRNA (PMID 36041667)
- [the compound co-treated with Diethylhexyl Phthalate co-treated with Dibutyl Phthalate] affects the methylation of ENOPH1 promoter (PMID 23359474)
- [the compound co-treated with bisphenol F co-treated with bisphenol S] results in increased expression of ENPP1 mRNA (PMID 36041667)
- [the compound co-treated with Estradiol] results in increased expression of ENPP1 mRNA (PMID 26496021)
- [the compound co-treated with Testosterone] results in decreased expression of ENPP2 mRNA (PMID 26496021)
- [the compound co-treated with Estradiol] results in increased expression of ENPP4 mRNA (PMID 26496021)
- [the compound co-treated with Estradiol] results in increased expression of ENTPD8 mRNA (PMID 26496021)
- [the compound co-treated with Estradiol] results in decreased expression of ENTREP2 mRNA (PMID 26496021)
- [the compound co-treated with tributyltin] results in increased expression of EPB41L1 mRNA (PMID 31129395)
- [the compound co-treated with bisphenol F co-treated with bisphenol S] results in decreased expression of EPB42 mRNA (PMID 36041667)
- [the compound co-treated with Testosterone] results in decreased expression of EPHA4 mRNA (PMID 26496021)

Compound: bisphenol A (MeSH C006780)
